Cadm3: innate immunity interactions
Curated in InnateDB. Organism: Mus musculus.

Mpp6 physically interacts with Cadm3 (physical interaction). two hybrid, PMID 17074887